Drug: Phenoxybenzamine (INN)
KEGG drug D08358

[Properties]
* Formula: C18H22ClNO
* Exact mass: 303.1390
* Mol weight: 303.82

[Efficacy]
* Antihypertensive, Vasodilator (peripheric), alpha-Adrenergic receptor antagonist

[Targets]
* ADRA1
* ADRA2

[Pathways of the targets]
* Neuroactive ligand-receptor interaction (hsa04080)
* Vascular smooth muscle contraction (hsa04270)

[Class]
* Cardiovascular agent
* DG01466  Adrenergic receptor antagonist
* DG01465  alpha-Adrenergic receptor antagonist

[Classification]
* Anatomical Therapeutic Chemical (ATC) classification > C CARDIOVASCULAR SYSTEM > C04 PERIPHERAL VASODILATORS > C04A PERIPHERAL VASODILATORS > C04AX Other peripheral vasodilators > C04AX02 Phenoxybenzamine
* Drug groups > Cardiovascular agent > DG01466  Adrenergic receptor antagonist > DG01465  alpha-Adrenergic receptor antagonist > DG00285  Phenoxybenzamine
* Target-based classification of drugs > G Protein-coupled receptors > Rhodopsin family > Adrenaline > ADRA1
* Target-based classification of drugs > G Protein-coupled receptors > Rhodopsin family > Adrenaline > ADRA2

[Comment]
* Same as: C07435
* ATC code: C04AX02
* Chemical structure group: DG00285
* Product (DG00285): D00507<US>

[Cross-references]
* CAS: 59-96-1
* PubChem: 96025045
* ChEBI: 8077
* LigandBox: D08358
* J-GLOBAL: J4.795C
